# Transferred to 1.14.14.106
EC 1.14.13.77
Class: Oxidoreductases > Acting on paired donors, with incorporation or reduction of molecular oxygen > With NADH or NADPH as one donor, and incorporation of one atom of oxygen into the other donor

Comment:
- Transferred entry: taxane 13alpha-hydroxylase. Now EC 1.14.14.106, taxane 13alpha-hydroxylase

History:
- EC 1.14.13.77 created 2002, deleted 2018
